hexabromocyclododecane
Gallus gallus, Comparative Toxicogenomics Database, MeSH C089796

Hexabromocyclododecane results in increased expression of mRNA:
- CYP2C23A, CYP3A7, UGT1A9 (PMID 18791181)
- DIO2, UGT1A1 (PMID 20200218)

Hexabromocyclododecane results in decreased expression of mRNA:
- LBFABP, THRSP, TTR (PMID 18791181)
- IGF1 (PMID 20200218)
